Pathway figure: Using CARs to re-direct Treg response
Paper: CAR-Tregs as a Strategy for Inducing Graft Tolerance. Johanna C. Wagner, et al. Curr Transplant Rep. ;7(3):205-214. PMC8011668, F3

Caption: Example of an application of CAR Tregs in transplantation of HLA mismatched donor and recipients: HLA-A2 CAR Tregs can recognize the HLA-A2, which is expressed on donor APCs as well as donor graft cells or epithelial cells via the direct pathway of allorecognition. If the HLA-A2 is integrated into recipient APCs, the CAR Tregs can recognize the antigen as well (semi-direct pathway). Similarly, the application of a CAR targeting a class II MHC (DR Treg) directs the Treg to the antigen via the direct and indirect pathways: CAR Tregs recognize the antigen on donor APCs and endothelial cells and recipient APCs.
